L-lysine cyclodeaminase
Rhea reaction RHEA:34303

Enzyme classification: EC 4.3.1.28, L-lysine cyclodeaminase
Equation: L-lysine = L-pipecolate + NH4(+)
Left side:
- L-lysine [L-lysinium(1+)]: CHEBI:32551; formula C6H15N2O2, charge 1; SMILES [NH3+]CCCC[C@H]([NH3+])C(=O)[O-]
Right side:
- L-pipecolate [L-pipecolic acid zwitterion]: CHEBI:61185; formula C6H11NO2, charge 0; SMILES O=C([O-])[C@@H]1CCCC[NH2+]1
- NH4(+) [ammonium]: CHEBI:28938; formula H4N, charge 1; SMILES [NH4+]
Reaction SMILES (left to right): [NH3+]CCCC[C@H]([NH3+])C(=O)[O-]>>[H][C@@]1(C(=O)[O-])CCCC[NH2+]1.[H][N+]([H])([H])[H]
Status: approved, chemically balanced.
Cross-references: KEGG R10277; MetaCyc RXN-13654

Enzymes curated in Swiss-Prot (1 proteins, 1 organisms):
- Streptomyces rapamycinicus (strain ATCC 29253 / DSM 41530 / NRRL 5491 / AYB-994) (Streptomyces hygroscopicus (strain ATCC 29253)): rapL, L-lysine cyclodeaminase (Q54304; experimental; PMID:16536560)

Literature: PMID:9473033, PMID:17291665, PMID:16536560
